DIBA-1
Homo sapiens, Comparative Toxicogenomics Database, MeSH C100805

DIBA-1 results in decreased expression of mRNA:
- BAX, BCL2L1, E2F1, E2F2 (PMID 14702633)

DIBA-1 results in increased expression of mRNA:
- RB1, RBL2 (PMID 14702633)

DIBA-1 results in decreased activity of protein:
- ESR1 (PMID 14702633)

Interactions in context:
- DIBA-1 inhibits the reaction [Estradiol results in increased expression of E2F1 mRNA] (PMID 14702633)
- DIBA-1 inhibits the reaction [Estradiol results in increased expression of E2F1 protein] (PMID 14702633)
- DIBA-1 inhibits the reaction [Estradiol results in increased activity of ESR1 protein] (PMID 14702633)
